Regulon: PsrA regulon
Organism: Pseudomonas entomophila L48
Source: RegPrecise 3
Regulator type: Transcription factor
Regulation mode: repressor
Size: 13 genes in 10 operons
Method: comparative genomics reconstruction; positions are relative to the first gene's start codon
Biological process: Fatty acid degradation
Effector: Oleate
Regulator family: TetR
Regulator locus tag: PSEEN3720
Regulog: PsrA - Pseudomonadaceae

Regulated operons:
Operon fadH
  Site: GTTCAAACGCCTGTTTAATG at -102 (score 4.9)
  fadH (PSEEN1703): 2,4-dienoyl-CoA reductase [NADPH] (EC 1.3.1.34)
Operon PSEEN3648
  Site: TTTCAAACGTATGTTTGAGC at -72 (score 5.4)
  PSEEN3648: Proteinase inhibitor
Operon acdH1
  Site: TTTCAAACAACTGTTTGACC at -87 (score 5.7)
  acdH1 (PSEEN5115): probable acyl-CoA dehydrogenase
Operon etfD
  Site: ATTCAAACAAACGTTTGTAT at -153 (score 5.9)
  etfD (PSEEN3660): Electron transfer flavoprotein-ubiquinone oxidoreductase (EC 1.5.5.1)
Operon PSEEN2270-scp
  Sites: GTTCAAACGACCTTTTCAAA at -99 (score 5.2); TTTCAAACGCTTGTATGTTT at -86 (score 5.7)
  PSEEN2270: Phosphoglycerate mutase family protein
  scp (PSEEN2269): Sterol-binding domain protein
Operon algQ
  Site: GATTAAACGCTTGTATGAAC at -182 (score 5.1)
  algQ (PSEEN0159): Regulator of RNA polymerase sigma(70) subunit, Rsd/AlgQ
Operon etfB-etfA
  Site: ATACAAACGTTTGTTTGAAT at -391 (score 5.6)
  etfB (PSEEN3658): Electron transfer flavoprotein, beta subunit
  etfA (PSEEN3657): Electron transfer flavoprotein, alpha subunit
Operon fadB-fadA
  Site: AATCAAACGGGCGTATGAAT at -162 (score 5.7)
  fadB (PSEEN3728): Enoyl-CoA hydratase (EC 4.2.1.17)
  fadA (PSEEN3727): 3-ketoacyl-CoA thiolase (EC 2.3.1.16)
Operon psrA
  Sites: CCTGAAACGTATGTTTCAAA at -45 (score 4.7); TTTCAAACAACTGTTTGTCA at -32 (score 5.7)
  psrA (PSEEN3720): Predicted transcriptional regulator for fatty acid degradation PsrA, TetR family
Operon rpoS
  Site: CTTCAAACGGTAGTTTGAAT at -428 (score 5.1)
  rpoS (PSEEN4189): RNA polymerase sigma factor RpoS
